Hypogonadotropic hypogonadism
Organism: Homo sapiens
Source: UniProt keyword, keyword

Members (33):
ANOS1, CHD7, CPE, DMXL2, DUSP6, FEZF1, FGF17, FGF8, FGFR1, FLRT3, FSHB, GNRH1, GNRHR, HS6ST1, IL17RD, KISS1, KISS1R, LHB, NDNF, NHLH2, NSMF, PNPLA6, PRDM13, PROK2, PROKR2, RNF216, SEMA3A, SMCHD1, SPRY4, TAC3, TACR3, TCF12, WDR11